Organism: Homo sapiens
Assembly: Heterodimer

Components:
1. ATF7 (Cyclic AMP-dependent transcription factor ATF-7, UniProt P17544), 1 copy
2. NFE2 (Transcription factor NF-E2 45 kDa subunit, UniProt Q16621), 1 copy

Evidence: physical interaction evidence used in manual assertion (ECO:0000353); intact:EBI-10892183
References: PMID 28186491, PMID 23661758, PMID 20102225

Complex: bZIP transcription factor complex, ATF7-NFE2
Complex Portal accession: CPX-6789

Transcription factor complex which binds to a specific DNA consensus sequence to regulate transcription. The DNA recognition sequence depends on the composition of the bZIP dimer with the complex either binding to the preferred region of one of the partners or to a novel bZIP cognate site.

Properties: Dimerization is mediated by the basic leucine-zipper (bZIP) 60-80 amino acid domain, consisting of a highly conserved DNA binding basic region and a more diversified leucine zipper dimerization region. The latter domain adopts an alpha helical structure where leucine, or leucine-like, side chains line up on the same side of the helix and interact with the alpha helix of the leucine zipper of the other family member to enable dimer formation. DNA binding specificity appears to be linked to low-affinity binding sites which guide transcription factors to their cognate target sites.

Gene Ontology: DNA-binding transcription factor activity, RNA polymerase II-specific (GO:0000981); regulation of transcription by RNA polymerase II (GO:0006357); RNA polymerase II transcription regulatory region sequence-specific DNA binding (GO:0000977); RNA polymerase II transcription regulator complex (GO:0090575); nucleus (GO:0005634)